arachidonyl dopamine
Homo sapiens, Comparative Toxicogenomics Database, MeSH C474941

Arachidonyl dopamine results in decreased expression of mRNA:
- BCL2L1, CDK4, HMGCR, LDLR, SREBF1, VIM, ZEB1, ZEB2 (PMID 33393692)

Arachidonyl dopamine results in decreased phosphorylation of protein:
- MAPK1, MAPK3 (PMID 33393692)

Arachidonyl dopamine results in decreased expression of protein:
- SREBF1, VIM (PMID 33393692)

Arachidonyl dopamine results in increased expression of protein:
- CDH1 (PMID 33393692)

Arachidonyl dopamine affects the localization of protein:
- CNR1 (PMID 26398720)

Arachidonyl dopamine results in increased expression of mRNA:
- KRT19 (PMID 33393692)

Arachidonyl dopamine results in increased activity of protein:
- TRPV1 (PMID 12569099)

Interactions in context:
- Cholesterol inhibits the reaction [arachidonyl dopamine results in decreased expression of BCL2L1 mRNA] (PMID 33393692)
- Cholesterol inhibits the reaction [arachidonyl dopamine results in decreased expression of CDK4 mRNA] (PMID 33393692)
- arachidonyl dopamine inhibits the reaction [3-(2-hydroxy-4-(1,1-dimethylheptyl)phenyl)-4-(3-hydroxypropyl)cyclohexanol affects the localization of CNR1 protein] (PMID 26398720)
- arachidonyl dopamine inhibits the reaction [3-(2-hydroxy-4-(1,1-dimethylheptyl)phenyl)-4-(3-hydroxypropyl)cyclohexanol binds to CNR1 protein] (PMID 26398720)
- arachidonyl dopamine inhibits the reaction [Rimonabant binds to CNR1 protein] (PMID 26398720)
- arachidonyl dopamine inhibits the reaction [TGFB1 protein results in increased expression of COL1A1 mRNA] (PMID 27936102)
- Cholesterol inhibits the reaction [arachidonyl dopamine results in increased expression of KRT19 mRNA] (PMID 33393692)
- 3-(4-t-butylphenyl)-N-(2,3-dihydrobenzo(b)(1,4)dioxin-6-yl)acrylamide inhibits the reaction [arachidonyl dopamine promotes the reaction [TRPV1 protein results in increased uptake of Calcium]] (PMID 15615864)
- [arachidonyl dopamine results in increased activity of TRPV1 protein] which results in increased uptake of Calcium (PMID 12569099)
- TRPV1 protein results in increased susceptibility to arachidonyl dopamine (PMID 21949157)
- Cholesterol inhibits the reaction [arachidonyl dopamine results in decreased expression of VIM mRNA] (PMID 33393692)
- Cholesterol inhibits the reaction [arachidonyl dopamine results in decreased expression of ZEB1 mRNA] (PMID 33393692)
- Cholesterol inhibits the reaction [arachidonyl dopamine results in decreased expression of ZEB2 mRNA] (PMID 33393692)

Effects on cell and tissue processes:
- arachidonyl dopamine inhibits the reaction [3-(2-hydroxy-4-(1,1-dimethylheptyl)phenyl)-4-(3-hydroxypropyl)cyclohexanol inhibits the reaction [[Colforsin affects cAMP metabolic process] which results in increased abundance of Cyclic AMP]], in HEK293 Cells (PMID 26398720)
- arachidonyl dopamine promotes the reaction [[Colforsin affects cAMP metabolic process] which results in increased abundance of Cyclic AMP], in HEK293 Cells (PMID 26398720)
- arachidonyl dopamine results in decreased cell growth, in Monocytes, Cell Line (PMID 30244119)
- arachidonyl dopamine affects cellular calcium ion homeostasis, in HEK293 Cells, Intracellular Space (PMID 26398720)
- arachidonyl dopamine affects cellular metabolic process, in HEK293 Cells (PMID 26398720)
- arachidonyl dopamine results in decreased cellular metabolic process, in Breast, Cell Line, Tumor (PMID 33393692)
- arachidonyl dopamine affects cholesterol metabolic process, in Breast, Cell Line, Tumor (PMID 33393692)
- [arachidonyl dopamine affects cholesterol metabolic process] which results in decreased abundance of Cholesterol, in Breast, Cell Line, Tumor (PMID 33393692)
- arachidonyl dopamine results in decreased homotypic cell-cell adhesion, in Breast, Cell Line, Tumor (PMID 33393692)
- arachidonyl dopamine results in decreased matrix metallopeptidase secretion, in Breast, Cell Line, Tumor (PMID 33393692)
- [arachidonyl dopamine results in decreased matrix metallopeptidase secretion] which results in decreased metallopeptidase activity, in Breast, Cell Line, Tumor (PMID 33393692)
- Cholesterol inhibits the reaction [arachidonyl dopamine results in decreased matrix metallopeptidase secretion], in Breast, Cell Line, Tumor (PMID 33393692)
- Cholesterol inhibits the reaction [[arachidonyl dopamine results in decreased matrix metallopeptidase secretion] which results in decreased metallopeptidase activity], in Breast, Cell Line, Tumor (PMID 33393692)
- U 0126 inhibits the reaction [arachidonyl dopamine results in decreased matrix metallopeptidase secretion], in Breast, Cell Line, Tumor (PMID 33393692)
- U 0126 inhibits the reaction [[arachidonyl dopamine results in decreased matrix metallopeptidase secretion] which results in decreased metallopeptidase activity], in Breast, Cell Line, Tumor (PMID 33393692)
- arachidonyl dopamine results in decreased metabolic process, in Monocytes, Cell Line (PMID 30244119)
- arachidonyl dopamine results in decreased metallopeptidase activity, in Breast, Cell Line, Tumor (PMID 33393692)
- Cholesterol inhibits the reaction [arachidonyl dopamine results in decreased metallopeptidase activity], in Breast, Cell Line, Tumor (PMID 33393692)
- U 0126 inhibits the reaction [arachidonyl dopamine results in decreased metallopeptidase activity], in Breast, Cell Line, Tumor (PMID 33393692)
- arachidonyl dopamine results in decreased wound healing, spreading of cells, in Breast, Cell Line, Tumor (PMID 33393692)
- Cholesterol inhibits the reaction [arachidonyl dopamine results in decreased wound healing, spreading of cells], in Breast, Cell Line, Tumor (PMID 33393692)
- U 0126 inhibits the reaction [arachidonyl dopamine results in decreased wound healing, spreading of cells], in Breast, Cell Line, Tumor (PMID 33393692)
